# hsa-miR-7154-5p

Organism: Homo sapiens
Source: miRTarBase
Content: experimentally tested microRNA to target interactions; genes are those of the organism named

Weak evidence from HITS-CLIP, PMID 19536157 (7):
- AP5M1 (adaptor related protein complex 5 subunit mu 1)
- BBS2 (Bardet-Biedl syndrome 2)
- DGKE (diacylglycerol kinase epsilon)
- MBNL1 (muscleblind like splicing regulator 1)
- NINJ1 (ninjurin 1)
- TENM1 (teneurin transmembrane protein 1)
- ZBTB37 (zinc finger and BTB domain containing 37)

Weak evidence from HITS-CLIP, PMID 23313552 (4):
- CHD9 (chromodomain helicase DNA binding protein 9)
- PRKAA2 (protein kinase AMP-activated catalytic subunit alpha 2)
- RHOBTB3 (Rho related BTB domain containing 3)
- SPTY2D1 (SPT2 chromatin protein domain containing 1)

Weak evidence from HITS-CLIP, PMID 23824327 (10):
- KLHL4 (kelch like family member 4)
- SPATS2L (spermatogenesis associated serine rich 2 like)
- ARMH3 (armadillo like helical domain containing 3)
- CA8 (carbonic anhydrase 8 (inactive))
- SCNN1G (sodium channel epithelial 1 subunit gamma)
- EDIL3 (EGF like and discoidin domains 3)
- NEK9 (NIMA related kinase 9)
- TCF20 (transcription factor 20)
- MICA (MHC class I polypeptide-related sequence A)
- LEMD2 (LEM domain nuclear envelope protein 2)

Weak evidence from HITS-CLIP, PMID 27418678 (1):
SH3TC2

Weak evidence from PAR-CLIP, PMID 20371350 (12):
NBPF15, NSA2, SERBP1, ERBIN, NBPF11, NBPF1, TFAP2A, NBPF3, NBPF14, NBPF10, PLEKHA1, NBPF12

Weak evidence from PAR-CLIP, PMID 21572407 (2):
- FAM3C (FAM3 metabolism regulating signaling molecule C)
- PTBP3 (polypyrimidine tract binding protein 3)

Weak evidence from PAR-CLIP, PMID 22012620 (2):
LRIG3, SULT1B1

Weak evidence from PAR-CLIP, PMID 22100165 (1):
- HOXA1 (homeobox A1)

Weak evidence from PAR-CLIP, PMID 22291592 (1):
- PRDM2 (PR/SET domain 2)

Weak evidence from PAR-CLIP, PMID 23446348 (3):
- LONRF2 (LON peptidase N-terminal domain and ring finger 2)
- TMEM229B (transmembrane protein 229B)
- HSP90B1 (heat shock protein 90 beta family member 1)

Weak evidence from PAR-CLIP, PMID 23592263 (10):
ATXN1, C5orf22, CPS1, EDN1, HIVEP1, RBFOX2, SLC16A1, SMU1, TBC1D13, ZKSCAN1

Weak evidence from PAR-CLIP, PMID 24398324 (2):
MAPK8, FZD6

Weak evidence from PAR-CLIP, PMID 26701625 (3):
- AFMID (arylformamidase)
- POTEG (POTE ankyrin domain family member G)
- POTEM (POTE ankyrin domain family member M)
